EC 1.8.1.5: 2-oxopropyl-CoM reductase (carboxylating) (BRENDA)
Synonyms: 2-ketopropyl-coenzyme M oxidoreductase/carboxylase, 2-KPCC, More, NADPH:2-(2-ketopropylthio)ethanesulfonate oxidoreductase/carboxylase, NADPH:2-ketopropyl-coenzyme M carboxylase/oxidoreductase, NADPH:2-ketopropyl-coenzyme M oxidoreductase/carboxylase, NADPH:2-ketopropyl-CoM oxidoreductase/carboxylase, xecC
MetaCyc pathways: acetone degradation I (to methylglyoxal); acetone degradation III (to propane-1,2-diol); ethene and chloroethene degradation; isopropanol biosynthesis (engineered); ketogenesis; propene degradation; pyruvate fermentation to acetone
KEGG pathways: Butanoate metabolism

Allen, J.R.; Clark, D.D.; Krum, J.G.; Ensign, S.A. A role for coenzyme M (2-mercaptoethanesulfonic acid) in a bacterial pathway of aliphatic epoxide carboxylation (1999), Proc. Natl. Acad. Sci. USA, 96, 8432-8437.
Organisms: Xanthobacter sp., Xanthobacter sp. Py2
Protein: Py2 [Xanthobacter sp., Xanthobacter sp. Py2]
Natural substrates and products: 2-mercaptoethanesulfonate + acetoacetate + NADP+ <=> 2-(2-oxopropylthio)ethanesulfonate + CO2 + NADPH + H+ (involved in epoxide carboxylation pathway in bacteria, reverse reaction more important) [Xanthobacter sp., Xanthobacter sp. Py2]
Substrates and products: 2-(2-oxopropylthio)ethanesulfonate + CO2 + NADPH + H+ <=> 2-mercaptoethanesulfonate + acetoacetate + NADP+ [Xanthobacter sp., Xanthobacter sp. Py2]; 2-mercaptoethanesulfonate + acetoacetate + NADP+ <=> 2-(2-oxopropylthio)ethanesulfonate + CO2 + NADPH + H+ (dual function enzyme, reverse reaction of component II of carboxylation pathway) [Xanthobacter sp., Xanthobacter sp. Py2]
Cofactors: 2-mercaptoethanesulfonic acid (coenzyme M) [Xanthobacter sp.]; FAD (enzyme bound) [Xanthobacter sp.]

Clark, D.D.; Allen, J.R.; Ensign, S.A. Characterization of five catalytic activities associated with the NADPH:2-ketopropyl-coenzyme M [2-(2-ketopropylthio)ethanesulfonate] oxidoreductase/carboxylase of the Xanthobacter strain Py2 epoxide carboxylase system (2000), Biochemistry, 39, 1294-1304.
Organisms: Xanthobacter sp., Xanthobacter sp. Py2
Protein: Py2 [Xanthobacter sp., Xanthobacter sp. Py2]
Natural substrates and products: 2-mercaptoethanesulfonate + acetoacetate + NADP+ <=> 2-(2-oxopropylthio)ethanesulfonate + CO2 + NADPH + H+ (involved in epoxide carboxylation pathway in bacteria, reverse reaction more important) [Xanthobacter sp., Xanthobacter sp. Py2]
Substrates and products: 2-(2-oxopropylthio)ethanesulfonate + CO2 + NADPH + H+ <=> 2-mercaptoethanesulfonate + acetoacetate + NADP+ [Xanthobacter sp., Xanthobacter sp. Py2]; 2-(2-oxopropylthio)ethanesulfonate + NADPH + H+ => acetone + 2-mercaptoethanesulfonate + NADP+ [Xanthobacter sp., Xanthobacter sp. Py2]; 2-mercaptoethanesulfonate + acetoacetate + NADP+ <=> 2-(2-oxopropylthio)ethanesulfonate + CO2 + NADPH + H+ [Xanthobacter sp., Xanthobacter sp. Py2]; 3-mercaptopropanesulfonate + acetoacetate + NADP+ -> 2-(2-oxopropylthio)ethanesulfonate + CO2 + NADPH + H+ (very poor cofactor, 1% of activity) [Xanthobacter sp., Xanthobacter sp. Py2]; 3-mercaptopropionate + acetoacetate + NADP+ -> 3-(2-oxopropylthio)propionate + CO2 + NADPH + H+ (poor cofactor, 11% of activity) [Xanthobacter sp.]; acetoacetate + H+ -> acetone + CO2 (very low rate) [Xanthobacter sp.]; CO2 + acetoacetate -> acetoacetate + CO2 (exchange of C-14 without added cofactors) [Xanthobacter sp.]
Cofactors: 2-mercaptoethanesulfonic acid (coenzyme M) [Xanthobacter sp.]; FAD (enzyme bound) [Xanthobacter sp.]
Inhibitors (-): N-ethylmaleimide [Xanthobacter sp.]
KM: 6.3 mM for acetoacetate [Xanthobacter sp.]
kcat: 0.263 s-1 for acetoacetate [Xanthobacter sp.]
Specific activity: 0.0041 µmol/min/mg (rate of decarboxylation without added cofactors) [Xanthobacter sp.]; 0.274 µmol/min/mg (NADPH formation) [Xanthobacter sp.]
Subunits: dimer (2 * 57000) [Xanthobacter sp.]
Molecular weight: 57000 Da (molecular weight of subunits) [Xanthobacter sp.]

Jang, S.B.; Jeong, M.S.; Clark, D.D.; Ensign, S.A.; Peters, J.W. Crystallization and preliminary X-ray analysis of a NADPH 2-ketopropyl-coenzyme M oxidoreductase/carboxylase (2001), Acta Crystallogr. Sect. D, 57, 445-447.
Organisms: Xanthobacter sp.
Natural substrates and products: 2-mercaptoethanesulfonate + acetoacetate + NADP+ <=> 2-(2-oxopropylthio)ethanesulfonate + CO2 + NADPH + H+
Substrates and products: 2-(2-oxopropylthio)ethanesulfonate + CO2 + NADPH + H+ <=> 2-mercaptoethanesulfonate + acetoacetate + NADP+
Cofactors: 2-mercaptoethanesulfonic acid (coenzyme M)
Subunits: dimer (2 * 57000)
Molecular weight: 57000 Da (molecular weight of subunits)

Nocek, B.; Jang, S.B.; Jeong, M.S.; Clark, D.D.; Ensign, S.A.; Peters, J.W. Structural basis for CO2 fixation by a novel member of the disulfide oxidoreductase family of enzymes, 2-ketopropyl-coenzyme M oxidoreductase/carboxylase (2002), Biochemistry, 41, 12907-12913.
Organisms: Xanthobacter autotrophicus
Protein: xecC (Q56839)
Reaction and mechanism: 2-mercaptoethanesulfonate + acetoacetate + NADP+ = 2-(2-oxopropylthio)ethanesulfonate + CO2 + NADPH + H+ (detailed reaction mechanism in a catalytic cycle, active site structure)
Natural substrates and products: 2-(2-oxopropylthio)ethanesulfonate + CO2 + NADPH <=> 2-mercaptoethanesulfonate + acetoacetate + NADP+ (terminal enzyme in the metabolic pathway converting propylene to acetoacetate)
Substrates and products: 2-(2-oxopropylthio)ethanesulfonate + CO2 + NADPH <=> 2-mercaptoethanesulfonate + acetoacetate + NADP+ (i.e. 2-ketopropyl-CoM, comparison of enzyme structure with and without bound substrate, binding of 2-ketopropyl-coenzyme M induces a conformational change resulting in collapse of the substrate access channel, substrate binding site structure analysis)
Cofactors: FAD (binding domain structure analysis); NADP+ (binding domain structure analysis); NADPH (binding domain structure analysis)
Subunits: dimer (crystal structure)
Crystal structure: enzyme free or bound to substrate 2-ketopropyl-CoM, X-ray structure determination and analysis at 1.6-3.5 A resolution, multiple isomorphous replacement and anomalous scattering using four weak heavy atom derivatives
Names used: 2-ketopropyl-coenzyme M oxidoreductase/carboxylase; 2-KPCC; enzyme belongs to the disulfide oxidoreductase family of enzymes DSOR; NADPH:2-ketopropyl-CoM oxidoreductase/carboxylase

Pandey, A.S.; Nocek, B.; Clark, D.D.; Ensign, S.A.; Peters, J.W. Mechanistic implications of the structure of the mixed-disulfide intermediate of the disulfide oxidoreductase, 2-ketopropyl-coenzyme M oxidoreductase/carboxylase (2006), Biochemistry, 45, 113-120.
Organisms: Xanthobacter autotrophicus
Protein: xecC (Q56839)
Substrates and products: 2-(2-oxopropylthio)ethanesulfonate + CO2 + NADPH -> 2-mercaptoethanesulfonate + acetoacetate + NADP+
Cofactors: NADPH
Crystal structure: hanging drop vapour diffusion method
Names used: 2-KPCC; NADPH:2-ketopropyl-coenzyme M carboxylase/oxidoreductase

Boyd, J.M.; Clark, D.D.; Kofoed, M.A.; Ensign, S.A. Mechanism of inhibition of aliphatic epoxide carboxylation by the coenzyme M analog 2-bromoethanesulfonate (2010), J. Biol. Chem., 285, 25232-25242.
Organisms: Xanthobacter autotrophicus
Inhibitors (-): 2-bromoethanesulfonate (reversible inhibitor, time-dependent inactivator of dithiothreitol-reduced 2-ketopropyl-CoM carboxylase/oxidoreductase, where the redox active cysteines are in the free thiol forms, does not inactivate air-oxidized 2-ketopropyl-CoM carboxylase/oxidoreductase, where the redox active cysteine pair is in the disulfide form. Inactivation leads to covalent modification of the interchange thiol residue C82. The flavin thiol Cys87 is not alkylated by 2-bromoethanesulfonate under reducing conditions, and no amino acid residues are modified by 2-bromoethanesulfonate in the oxidized enzyme)
Names used: 2-KPCC

Pandey, A.S.; Mulder, D.W.; Ensign, S.A.; Peters, J.W. Structural basis for carbon dioxide binding by 2-ketopropyl coenzyme M oxidoreductase/carboxylase (2011), FEBS Lett., 585, 459-464.
Organisms: Xanthobacter autotrophicus
Protein: xecC (Q56839)
Crystal structure: in complex with acetoacetate and 2-mercaptoethanesulfonate. In the substrate encapsulated state of the enzyme, CO2 is bound at the base of a narrow hydrophobic substrate access channel. The base of the channel is demarcated by a transition from a hydrophobic to hydrophilic environment where CO2 is located in position for attack on the carbanion of the ketopropyl group of the substrate to ultimately produce acetoacetate. This binding mode effectively discriminates against H2O and prevents protonation of the ketopropyl leaving group

Kofoed, M.A.; Wampler, D.A.; Pandey, A.S.; Peters, J.W.; Ensign, S.A. Roles of the redox-active disulfide and histidine residues forming a catalytic dyad in reactions catalyzed by 2-ketopropyl coenzyme M oxidoreductase/carboxylase (2011), J. Bacteriol., 193, 4904-4913.
Organisms: Xanthobacter autotrophicus
Protein: xecC (Q56839)
Substrates and products: 2-(2-oxopropylthio)ethanesulfonate + CO2 + NADPH + H+ -> 2-mercaptoethanesulfonate + acetoacetate + NADP+
KM: 0.42 mM for 2-(2-oxopropylthio)ethanesulfonate (wild-type, pH 7.4, 30°C); 6.37 mM for 2-(2-oxopropylthio)ethanesulfonate (mutant M140A, pH 7.4, 30°C)
kcat: 0.072 s-1 for 2-(2-oxopropylthio)ethanesulfonate (mutant M140A, pH 7.4, 30°C); 0.22 s-1 for 2-(2-oxopropylthio)ethanesulfonate (wild-type, pH 7.4, 30°C)
kcat/KM: 0.011 mM-1 s-1 for 2-(2-oxopropylthio)ethanesulfonate (mutant M140A, pH 7.4, 30°C); 0.53 mM-1 s-1 for 2-(2-oxopropylthio)ethanesulfonate (wild-type, pH 7.4, 30°C)
Variants: C82A (mutagenesis of the interchange thiol, abolishes all redox-dependent reactions. Redox-independent acetoacetate decarboxylation is not decreased); C87A (mutagenesis of the flavin thiol, results in an inactive enzyme for steady-state redox-dependent reactions, but this variant catalyzes a single-turnover reaction producing a 0.8:1 ratio of product to enzyme. Redox-independent acetoacetate decarboxylation is not decreased); H137A (mutagenesis of the histidine proximal to the ordered water molecule, leads to nearly complete loss of redox-dependent reactions. Redox-independent acetoacetate decarboxylation is not decreased); H84A (mutagenesis of the distal histidine residue, reduces the redox-dependent activities by 58 to 76%. Redox-independent acetoacetate decarboxylation is not decreased); M140A (residue flanking the substrate, catalytic efficiency for 2-(2-oxopropylthio)ethanesulfonate carboxylation is 47fold lower than that for wild-type)
Names used: xecC

Prussia, G.A.; Gauss, G.H.; Mus, F.; Conner, L.; DuBois, J.L.; Peters, J.W. Substitution of a conserved catalytic dyad into 2-KPCC causes loss of carboxylation activity (2016), FEBS Lett., 590, 2991-2996 .
Organisms: Xanthobacter autotrophicus
Protein: xecC (Q56839)
Reaction and mechanism: 2-mercaptoethanesulfonate + acetoacetate + NADP+ = 2-(2-oxopropylthio)ethanesulfonate + CO2 + NADPH + H+ (reaction mechanism for 2-KPCC begins with formation of enzyme-substrate disulfide adduct by the reduced form of the redox active disulfide. This step is followed by release of enolacetone anion intermediates for 2-KPCC. The primary catalytic fate of the enolacetone intermediate for the wild-type (Phe501) or variant (His501) 2-KPCC is acetoacetate or acetone, respectively)
Natural substrates and products: 2-(2-oxopropylthio)ethanesulfonate + CO2 + NADPH -> 2-mercaptoethanesulfonate + acetoacetate + NADP+
Cofactors: FAD; NADPH
Function: evolution (the enzyme belongs to the disulfide oxidoreductase (DSOR) family of enzymes. The characteristic His-Glu catalytic dyad of the DSOR family is replaced in 2-ketopropyl coenzyme M oxidoreductase/carboxylase (2-KPCC) uniquely by the residues Phe-His, potentially to eliminate proton-donating groups at a key position in the active site. These differences in 2-KPCC are key in discriminating between carbon dioxide and protons as attacking electrophiles); physiological function (2-oxopropylcoenzyme M oxidoreductase/carboxylase (2-KPCC) catalyzes the reductive cleavage and carboxylation of 2-oxopropyl coenzyme M (2-KPC) to form acetoacetate and concomitantly regenerate CoM (2-mercaptoethanesulfonate))
Variants: F501H/H506E (site-directed mutagenesis of the catalytic dyad, substitution of the Phe-His active site residues by the canonical residues results in production of higher relative concentrations of acetone versus the natural product acetoacetate. Replacement of the His-Glu dyad from DSORs with Phe-His is critical for specifying carboxylation chemistry in enzyme 2-KPCC)
pH optimum: 7.4 (assay at)
Temperature optimum: 30 °C (assay at)
Cloning: recombinant expression of wild-type and mutant enzymes in Escherichia coli
Names used: 2-ketopropyl coenzyme M oxidoreductase/carboxylase; 2-KPCC

Streit, B.R.; Mattice, J.R.; Prussia, G.A.; Peters, J.W.; DuBois, J.L. The reactive form of a C-S bond-cleaving, CO2-fixing flavoenzyme (2019), J. Biol. Chem., 294, 5137-5145 .
Organisms: Xanthobacter autotrophicus
Protein: xecC (Q56839)
Natural substrates and products: 2-oxopropyl-coenzyme M + CO2 + NADPH -> coenzyme M + acetoacetate + NADP+
Cofactors: FAD; NADPH
Inhibitors (-): bromoethanesulfonate
Subunits: homodimer (x-ray crystallography)
Cloning: expressed in Escherichia coli BL21(DE3)pLysS cells
Purification: Ni-NTA resin column chromatography, and DEAE-Sepharose column chromatography
Names used: 2-KPCC; NADPH:2-ketopropyl-coenzyme M oxidoreductase/carboxylase

Prussia, G.A.; Shisler, K.A.; Zadvornyy, O.A.; Streit, B.R.; DuBois, J.L.; Peters, J.W. The unique Phe-His dyad of 2-ketopropyl coenzyme M oxidoreductase/carboxylase selectively promotes carboxylation and S-C bond cleavage (2021), J. Biol. Chem., 297, 100961 .
Organisms: Xanthobacter autotrophicus
Protein: xecC (Q56839)
Natural substrates and products: 2-oxopropyl-coenzyme M + CO2 + NADPH -> coenzyme M + acetoacetate + NADP+
Inhibitors (-): acetoacetate (mixed noncompetitive inhibition)
Variants: F501H (the mutant shows 10% acetoacetate production activity compared to the wild type enzyme. The overall rate of NADPH turnover remains relatively unchanged in the F501H variant relative to wild type. Moreover, acetone formation by F501H is comparable in rate to the carboxylation reaction catalyzed by wild type enzyme and leading to acetoacetate); F501H/H506E (inactive); H506E (the mutant shows 37% acetoacetate production activity compared to the wild type enzyme. NADPH turnover is around 1.5fold slower in H506E versus wild type enzyme)
Crystal structure: vapor diffusion method, using 0.17 M ammonium acetate, 0.085 M trisodium citrate, pH 5.6, 27% (w/v) PEG 4000, and 15% (v/v) glycerol
Cloning: expressed in Escherichia coli BL21(DE3)pLysS or BL21(DE3) cells
Names used: 2-ketopropyl coenzyme M oxidoreductase/carboxylase; 2-KPCC